6-(alpha-D-Glucosaminyl)-1D-myo-inositol 1,2-cyclic phosphate (cpd14791) in ModelSEED biochemistry

formula C12H22NO12P, charge 0, mass 403.0; SMILES [NH3+][C@H]1[C@@H](O[C@@H]2[C@@H](O)[C@H](O)[C@@H](O)[C@H]3OP(=O)([O-])O[C@H]32)O[C@H](CO)[C@@H](O)[C@@H]1O; InChIKey ZULNQPCZALKHMF-LBZOJLJLSA-N

Synonyms: (3aS,4R,5S,6S,7R,7aR)-4-[(2-azaniumyl-2-deoxy-alpha-D-glucopyranosyl)oxy]-5,6,7-trihydroxyhexahydro-1,3,2-benzodioxaphosphol-2-olate 2-oxide; 6-(2-azaniumyl-2-deoxy-beta-D-glucopyranosyl)-1D-myo-inositol 1,2-phosphate

KEGG C16070; MetaCyc 6-A-D-GLUCOSAMINYL-1D-MYO-INOSITOL-12; ChEBI 58891

Formed in:
- D-Glucosaminylphosphatidylinositol <=> 1,2-Diacyl-sn-glycerol + 6-(alpha-D-Glucosaminyl)-1D-myo-inositol 1,2-cyclic phosphate (rxn07451, EC 4.6.1.14)
- D-Glucosaminylphosphatidylinositol <=> 6-(alpha-D-Glucosaminyl)-1D-myo-inositol 1,2-cyclic phosphate + 1,2-Diacyl-sn-glycerol (rxn39846)
- D-Glucosaminylphosphatidylinositol <=> 6-(alpha-D-Glucosaminyl)-1D-myo-inositol 1,2-cyclic phosphate + a 1,2-diacyl-sn-glycerol (rxn48900)